Biosynthesis of 4-hexadecanoyl-3-hydroxy-2-(hydroxymethyl)-2H-furan-5-one in Streptomyces sp. 88-682

Organism: Streptomyces sp. 88-682 (NCBI taxon 697274)
Biosynthetic class: PKS
Locus: GQ332353.1
Annotation: completeness unknown, quality questionable.

Compounds
4-hexadecanoyl-3-hydroxy-2-(hydroxymethyl)-2H-furan-5-one: C21H36O5, 368.2563 Da; SMILES CCCCCCCCCCCCCCCC(=O)C1=C(O)C(CO)OC1=O; bioactivity: cytotoxic; database ids npatlas:NPA06483

Genes, in cluster order
ACZ65471.1 (381 aa, - strand): putative dipeptidyl aminopeptidase. predicted role: biosynthetic, additional; domains PF00561, Abhydrolase_6
rkI (ACZ65472.1; 229 aa, - strand): TetR transcriptional regulator. predicted role: regulatory
rkH (ACZ65473.1; 531 aa, - strand): antibiotic efflux protein. predicted role: transport
rkA (ACZ65474.1; 598 aa, + strand): palmitoyl-CoA synthetase. predicted role: biosynthetic, additional; domain order CAL_domain
rkB (ACZ65475.1; 104 aa, + strand): acyl carrier protein. predicted role: biosynthetic, additional; domain order ACP
rkC (ACZ65476.1; 1006 aa, + strand): type I modular polyketide synthase. predicted role: biosynthetic; domain order PKS_KS(Hybrid-KS) - PKS_AT - PP-binding
rkD (ACZ65477.1; 343 aa, + strand): 3-oxoacyl-(acyl carrier protein) synthase III. predicted role: biosynthetic, additional; domains fabH
rkE (ACZ65478.1; 641 aa, + strand): FkbH-like glyceryl-S-ACP synthase. predicted role: biosynthetic, additional; domain order FkbH
rkF (ACZ65479.1; 79 aa, + strand): acyl carrier protein. predicted role: biosynthetic, additional; domain order PP-binding
rkG (ACZ65480.1; 267 aa, + strand): type II thioesterase. predicted role: biosynthetic, additional; domain order Thioesterase
ACZ65481.1 (283 aa, - strand): putative beta-lactamase domain-containing protein. predicted role: biosynthetic, additional

References: PMID 20081823